Pathway: LPS lipid A biosynthesis
Organism: Photobacterium profundum (strain SS9)

Class: Bacterial outer membrane biogenesis

Member: Bifunctional protein GlmU, gene glmU (PBPRA3601), UniProt Q6LLH1, EC 2.7.7.23, 2.3.1.157
  alpha-D-glucosamine 1-phosphate + acetyl-CoA = N-acetyl-alpha-D-glucosamine 1-phosphate + CoA + H(+) [RHEA:13725]
  N-acetyl-alpha-D-glucosamine 1-phosphate + UTP + H(+) = UDP-N-acetyl-alpha-D-glucosamine + diphosphate [RHEA:13509]
  Cofactors: Mg(2+)
  Location: Cytoplasm
  Function: Catalyzes the last two sequential reactions in the de novo biosynthetic pathway for UDP-N-acetylglucosamine (UDP-GlcNAc). The C-terminal domain catalyzes the transfer of acetyl group from acetyl coenzyme A to glucosamine-1-phosphate (GlcN-1-P) to produce N-acetylglucosamine-1-phosphate (GlcNAc-1-P), which is converted into UDP-GlcNAc by the transfer of uridine 5-monophosphate (from uridine 5-triphosphate), a reaction catalyzed by the N-terminal domain.
  Evidence for the pathway: by sequence model
Member: Lipid-A-disaccharide synthase, gene lpxB (PBPRA2955), UniProt Q6LN37, EC 2.4.1.182
  a lipid X + a UDP-2-N,3-O-bis[(3R)-3-hydroxyacyl]-alpha-D-glucosamine = a lipid A disaccharide + UDP + H(+) [RHEA:67828]
  Function: Condensation of UDP-2,3-diacylglucosamine and 2,3-diacylglucosamine-1-phosphate to form lipid A disaccharide, a precursor of lipid A, a phosphorylated glycolipid that anchors the lipopolysaccharide to the outer membrane of the cell.
  Evidence for the pathway: by sequence model
Member: UDP-3-O-acylglucosamine N-acyltransferase, gene lpxD (PBPRA2958), UniProt Q6LN34, EC 2.3.1.191
  a UDP-3-O-[(3R)-3-hydroxyacyl]-alpha-D-glucosamine + a (3R)-hydroxyacyl-[ACP] = a UDP-2-N,3-O-bis[(3R)-3-hydroxyacyl]-alpha-D-glucosamine + holo-[ACP] + H(+) [RHEA:53836]
  Function: Catalyzes the N-acylation of UDP-3-O-acylglucosamine using 3-hydroxyacyl-ACP as the acyl donor. Is involved in the biosynthesis of lipid A, a phosphorylated glycolipid that anchors the lipopolysaccharide to the outer membrane of the cell.
  Evidence for the pathway: by sequence model
